Domain organization of proteins in the Hh signaling pathway
Interactions between Hedgehog proteins and their binding partners come into view. Philip A. Beachy, et al. Genes Dev. 2010 Sep 15;24(18):2001-2012. PMC2939362, Figure 1

Domain organization of proteins in the Hh signaling pathway. Domains for which high-resolution structures have been determined are shown in color, and those that are positive or negative regulators of Hh pathway activity are indicated by (+) or (−), respectively. (Ig) Immunoglobulin; (Fz) Frizzled-like cysteine-rich domain; (EGF) epidermal growth factor; (GFR) glial-derived neurotrophic factor family receptor; (HS) heparan sulfate; (GPI) glycosylphosphatidylinositol.

Candidate Homo sapiens genes, from OCR of the figure and alias matching: BOC, HHIP, DIP, EGF, GAS1, FN1, SMO, GPI
